# Influenza
KEGG disease H00398
Category: Viral infectious disease

Influenza is typically a self-limiting upper respiratory disease caused by three types of influenza viruses: influenza A, B, and C. Influenza A and B viruses cause highly contagious diseases whereas influenza C virus causes only mild upper respiratory tract illness. Influenza A virus is responsible for annual epidemics in humans with high mortality rates.

## Pathogens
* Influenza A virus (A/Puerto Rico/8/1934(H1N1))
* Influenza A virus (A/Korea/426/1968(H2N2))
* Influenza A virus (A/New York/392/2004(H3N2))
* Influenza A virus (A/Hong Kong/1073/99(H9N2))
* Influenza B virus
* Influenza C virus (C/Ann Arbor/1/50)

## Networks
* Influenza A virus (IAV) (nt06170)
* TLR signaling (nt06517)
* RLR signaling (nt06519)
* NLR signaling (nt06521)
* Apoptosis (nt06524)

## Drugs
* Rimantadine hydrochloride
* Zanamivir
* Oseltamivir phosphate
* Peramivir
* Baloxavir marboxil
* Influenza vaccine live, intranasal
* Amantadine hydrochloride

## Disease pathway maps
* Influenza A (hsa05164)

## Classification
* Human diseases in ICD-11 classification > 01 Certain infectious or parasitic diseases > Influenza > 1E30  Influenza due to identified seasonal influenza virus
* Pathway-based classification of diseases > Cellular process > nt06524  Apoptosis
* Pathway-based classification of diseases > Immune system > nt06517  TLR signaling
* Pathway-based classification of diseases > Immune system > nt06521  NLR signaling
* Pathway-based classification of diseases > Immune system > nt06519  RLR signaling
* Genome-based classification of infectious diseases > Viral infections > Infections caused by -ssRNA viruses
* Infectious diseases by law in Japan [br08406.html]
* Specified pathogens by law in Japan [br08416.html]

## Cross-references
* ICD-11: 1E30
* MeSH: D007251
* MedlinePlus: 000080
